Reactions recorded in HMDB (Homo sapiens)

6,12-bis(3,4-dihydroxyphenyl)-8,13-dihydroxy-3,11-dioxatricyclo[8.4.0.0²,⁷]tetradeca-1(10),2(7),8-trien-4-one = {5-[6-(3,4-dihydroxyphenyl)-8,13-dihydroxy-4-oxo-3,11-dioxatricyclo[8.4.0.0²,⁷]tetradeca-1(10),2(7),8-trien-12-yl]-2-hydroxyphenyl}oxidanesulfonic acid
6,12-bis(3,4-dihydroxyphenyl)-8,13-dihydroxy-3,11-dioxatricyclo[8.4.0.0²,⁷]tetradeca-1(10),2(7),8-trien-4-one = [6,12-bis(3,4-dihydroxyphenyl)-8-hydroxy-4-oxo-3,11-dioxatricyclo[8.4.0.0²,⁷]tetradeca-1(10),2(7),8-trien-13-yl]oxidanesulfonic acid
6,12-bis(3,4-dihydroxyphenyl)-8,13-dihydroxy-3,11-dioxatricyclo[8.4.0.0²,⁷]tetradeca-1(10),2(7),8-trien-4-one = 12-(3,4-dihydroxyphenyl)-8,13-dihydroxy-6-(4-hydroxy-3-methoxyphenyl)-3,11-dioxatricyclo[8.4.0.0²,⁷]tetradeca-1(10),2(7),8-trien-4-one
6,12-bis(3,4-dihydroxyphenyl)-8,13-dihydroxy-3,11-dioxatricyclo[8.4.0.0²,⁷]tetradeca-1(10),2(7),8-trien-4-one = 6-(3,4-dihydroxyphenyl)-8,13-dihydroxy-12-(4-hydroxy-3-methoxyphenyl)-3,11-dioxatricyclo[8.4.0.0²,⁷]tetradeca-1(10),2(7),8-trien-4-one
Liquiritigenin 4'-[3-acetylapiosyl-(1->2)-glucoside] = 6-[(2-{4-[(3-{[4-(acetyloxy)-3-hydroxy-4-(hydroxymethyl)oxolan-2-yl]oxy}-4,5-dihydroxy-6-(hydroxymethyl)oxan-2-yl)oxy]phenyl}-4-oxo-3,4-dihydro-2H-1-benzopyran-7-yl)oxy]-3,4,5-trihydroxyoxane-2-carboxylic acid
Liquiritigenin 4'-[3-acetylapiosyl-(1->2)-glucoside] = [4-(acetyloxy)-2-({4,5-dihydroxy-2-[4-(7-hydroxy-4-oxo-3,4-dihydro-2H-1-benzopyran-2-yl)phenoxy]-6-(hydroxymethyl)oxan-3-yl}oxy)-4-(hydroxymethyl)oxolan-3-yl]oxidanesulfonic acid
Pelargonidin 3-O-[b-D-Glucopyranosyl-(1->2)-[4-hydroxycinnamoyl-(->6)]-b-D-glucopyranoside](E-) 5-O-(6-O-malonyl-b-D-glucopyranoside) = Pelargonidin 3-O-[b-D-Glucopyranosyl-(1->2)-[4-hydroxycinnamoyl-(->6)]-b-D-glucopyranoside](E-) 5-O-b-D-glucopyranoside
Pelargonidin 3-O-[b-D-Glucopyranosyl-(1->2)-[4-hydroxycinnamoyl-(->6)]-b-D-glucopyranoside](E-) 5-O-(6-O-malonyl-b-D-glucopyranoside) = 5-[(6-{[(2-carboxyacetyl)oxy]methyl}-3,4,5-trihydroxyoxan-2-yl)oxy]-3-{[4,5-dihydroxy-6-(hydroxymethyl)-3-{[3,4,5-trihydroxy-6-(hydroxymethyl)oxan-2-yl]oxy}oxan-2-yl]oxy}-7-hydroxy-2-(4-hydroxyphenyl)-1λ⁴-chromen-1-ylium
Pelargonidin 3-O-[b-D-Glucopyranosyl-(1->2)-[4-hydroxy-3-methoxy-(E)-cinnamoyl-(->6)]-b-D-glucopyranoside] 5-O-(6-O-malonyl-b-D-glucopyranoside) = Pelargonidin 3-O-[b-D-Glucopyranosyl-(1->2)-[4-hydroxy-3-methoxy-(E)-cinnamoyl-(->6)]-b-D-glucopyranoside] 5-O-b-D-glucopyranoside
YGM 4B = 3-[(3-{[6-({[3-(3,4-dihydroxyphenyl)prop-2-enoyl]oxy}methyl)-3,4,5-trihydroxyoxan-2-yl]oxy}-4,5-dihydroxy-6-(hydroxymethyl)oxan-2-yl)oxy]-7-hydroxy-2-(4-hydroxy-3-methoxyphenyl)-5-{[3,4,5-trihydroxy-6-(hydroxymethyl)oxan-2-yl]oxy}-1λ⁴-chromen-1-ylium
YGM 1A = 3-{[4,5-dihydroxy-6-(hydroxymethyl)-3-[(3,4,5-trihydroxy-6-{[hydroxy(4-oxocyclohexa-2,5-dien-1-ylidene)methoxy]methyl}oxan-2-yl)oxy]oxan-2-yl]oxy}-2-(3,4-dihydroxyphenyl)-7-hydroxy-5-{[3,4,5-trihydroxy-6-(hydroxymethyl)oxan-2-yl]oxy}-1λ⁴-chromen-1-ylium
[3-(3,4-dihydroxyphenyl)-1-hydroxyprop-2-en-1-ylidene]({6-[(2-{[2-(3,4-dihydroxyphenyl)-7-hydroxy-5-oxo-5H-chromen-3-yl]oxy}-6-({[3-(3,4-dihydroxyphenyl)prop-2-enoyl]oxy}methyl)-4,5-dihydroxyoxan-3-yl)oxy]-3,4,5-trihydroxyoxan-2-yl}methyl)oxidanium = [3-(3,4-dihydroxyphenyl)-1-hydroxyprop-2-en-1-ylidene]({6-[(2-{[2-(3,4-dihydroxyphenyl)-7-hydroxy-5-oxo-5H-chromen-3-yl]oxy}-4,5-dihydroxy-6-(hydroxymethyl)oxan-3-yl)oxy]-3,4,5-trihydroxyoxan-2-yl}methyl)oxidanium
YGM 1B = 2-(3,4-dihydroxyphenyl)-3-[(3-{[6-({[3-(3,4-dihydroxyphenyl)prop-2-enoyl]oxy}methyl)-3,4,5-trihydroxyoxan-2-yl]oxy}-4,5-dihydroxy-6-(hydroxymethyl)oxan-2-yl)oxy]-7-hydroxy-5-{[3,4,5-trihydroxy-6-(hydroxymethyl)oxan-2-yl]oxy}-1λ⁴-chromen-1-ylium
YGM 3 = 3-{[4,5-dihydroxy-6-(hydroxymethyl)-3-{[3,4,5-trihydroxy-6-({[3-(4-hydroxy-3-methoxyphenyl)prop-2-enoyl]oxy}methyl)oxan-2-yl]oxy}oxan-2-yl]oxy}-2-(3,4-dihydroxyphenyl)-7-hydroxy-5-{[3,4,5-trihydroxy-6-(hydroxymethyl)oxan-2-yl]oxy}-1λ⁴-chromen-1-ylium
2-[4,6-dihydroxy-3-(4-hydroxy-3-methylbut-2-en-1-yl)-2-methoxyphenyl]-1-(2,4-dihydroxyphenyl)ethan-1-one = 6-(4-{2-[4,6-dihydroxy-3-(4-hydroxy-3-methylbut-2-en-1-yl)-2-methoxyphenyl]acetyl}-3-hydroxyphenoxy)-3,4,5-trihydroxyoxane-2-carboxylic acid
2-[4,6-dihydroxy-3-(4-hydroxy-3-methylbut-2-en-1-yl)-2-methoxyphenyl]-1-(2,4-dihydroxyphenyl)ethan-1-one = 6-(2-{2-[4,6-dihydroxy-3-(4-hydroxy-3-methylbut-2-en-1-yl)-2-methoxyphenyl]acetyl}-5-hydroxyphenoxy)-3,4,5-trihydroxyoxane-2-carboxylic acid
2-[4,6-dihydroxy-3-(4-hydroxy-3-methylbut-2-en-1-yl)-2-methoxyphenyl]-1-(2,4-dihydroxyphenyl)ethan-1-one = 6-{2-[2-(2,4-dihydroxyphenyl)-2-oxoethyl]-5-hydroxy-4-(4-hydroxy-3-methylbut-2-en-1-yl)-3-methoxyphenoxy}-3,4,5-trihydroxyoxane-2-carboxylic acid
2-[4,6-dihydroxy-3-(4-hydroxy-3-methylbut-2-en-1-yl)-2-methoxyphenyl]-1-(2,4-dihydroxyphenyl)ethan-1-one = 6-{4-[2-(2,4-dihydroxyphenyl)-2-oxoethyl]-5-hydroxy-2-(4-hydroxy-3-methylbut-2-en-1-yl)-3-methoxyphenoxy}-3,4,5-trihydroxyoxane-2-carboxylic acid
1-(2,4-dihydroxyphenyl)-2-{3-[(3,3-dimethyloxiran-2-yl)methyl]-4,6-dihydroxy-2-methoxyphenyl}ethan-1-one = 6-[4-(2-{3-[(3,3-dimethyloxiran-2-yl)methyl]-4,6-dihydroxy-2-methoxyphenyl}acetyl)-3-hydroxyphenoxy]-3,4,5-trihydroxyoxane-2-carboxylic acid
1-(2,4-dihydroxyphenyl)-2-{3-[(3,3-dimethyloxiran-2-yl)methyl]-4,6-dihydroxy-2-methoxyphenyl}ethan-1-one = 6-[2-(2-{3-[(3,3-dimethyloxiran-2-yl)methyl]-4,6-dihydroxy-2-methoxyphenyl}acetyl)-5-hydroxyphenoxy]-3,4,5-trihydroxyoxane-2-carboxylic acid
1-(2,4-dihydroxyphenyl)-2-{3-[(3,3-dimethyloxiran-2-yl)methyl]-4,6-dihydroxy-2-methoxyphenyl}ethan-1-one = 6-{2-[2-(2,4-dihydroxyphenyl)-2-oxoethyl]-4-[(3,3-dimethyloxiran-2-yl)methyl]-5-hydroxy-3-methoxyphenoxy}-3,4,5-trihydroxyoxane-2-carboxylic acid
1-(2,4-dihydroxyphenyl)-2-{3-[(3,3-dimethyloxiran-2-yl)methyl]-4,6-dihydroxy-2-methoxyphenyl}ethan-1-one = 6-{4-[2-(2,4-dihydroxyphenyl)-2-oxoethyl]-2-[(3,3-dimethyloxiran-2-yl)methyl]-5-hydroxy-3-methoxyphenoxy}-3,4,5-trihydroxyoxane-2-carboxylic acid
1-(2,4-dihydroxyphenyl)-2-{3-[(3,3-dimethyloxiran-2-yl)methyl]-4,6-dihydroxy-2-methoxyphenyl}ethan-1-one = 2-amino-4-({1-[(carboxymethyl)-C-hydroxycarbonimidoyl]-2-[(4-{3-[2-(2,4-dihydroxyphenyl)-2-oxoethyl]-4,6-dihydroxy-2-methoxyphenyl}-3-hydroxy-2-methylbutan-2-yl)sulfanyl]ethyl}-C-hydroxycarbonimidoyl)butanoic acid
2-[4,6-dihydroxy-2-methoxy-3-(3-methylbut-2-en-1-yl)phenyl]-1-(2,4,5-trihydroxyphenyl)ethan-1-one = 6-(5-{2-[4,6-dihydroxy-2-methoxy-3-(3-methylbut-2-en-1-yl)phenyl]acetyl}-2,4-dihydroxyphenoxy)-3,4,5-trihydroxyoxane-2-carboxylic acid
2-[4,6-dihydroxy-2-methoxy-3-(3-methylbut-2-en-1-yl)phenyl]-1-(2,4,5-trihydroxyphenyl)ethan-1-one = 6-(4-{2-[4,6-dihydroxy-2-methoxy-3-(3-methylbut-2-en-1-yl)phenyl]acetyl}-2,5-dihydroxyphenoxy)-3,4,5-trihydroxyoxane-2-carboxylic acid
2-[4,6-dihydroxy-2-methoxy-3-(3-methylbut-2-en-1-yl)phenyl]-1-(2,4,5-trihydroxyphenyl)ethan-1-one = 6-(2-{2-[4,6-dihydroxy-2-methoxy-3-(3-methylbut-2-en-1-yl)phenyl]acetyl}-4,5-dihydroxyphenoxy)-3,4,5-trihydroxyoxane-2-carboxylic acid
2-[4,6-dihydroxy-2-methoxy-3-(3-methylbut-2-en-1-yl)phenyl]-1-(2,4,5-trihydroxyphenyl)ethan-1-one = 3,4,5-trihydroxy-6-[5-hydroxy-3-methoxy-4-(3-methylbut-2-en-1-yl)-2-[2-oxo-2-(2,4,5-trihydroxyphenyl)ethyl]phenoxy]oxane-2-carboxylic acid
2-[4,6-dihydroxy-2-methoxy-3-(3-methylbut-2-en-1-yl)phenyl]-1-(2,4,5-trihydroxyphenyl)ethan-1-one = 3,4,5-trihydroxy-6-[5-hydroxy-3-methoxy-2-(3-methylbut-2-en-1-yl)-4-[2-oxo-2-(2,4,5-trihydroxyphenyl)ethyl]phenoxy]oxane-2-carboxylic acid
2-{3-[(3,3-dimethyloxiran-2-yl)methyl]-4,6-dihydroxy-2-methoxyphenyl}acetic acid = 2-amino-4-{[2-({4-[3-(carboxymethyl)-4,6-dihydroxy-2-methoxyphenyl]-3-hydroxy-2-methylbutan-2-yl}sulfanyl)-1-[(carboxymethyl)-C-hydroxycarbonimidoyl]ethyl]-C-hydroxycarbonimidoyl}butanoic acid
5-[3-(2,4-dihydroxyphenyl)oxiran-2-yl]-2-(3-methylbut-2-en-1-yl)benzene-1,3-diol = 2-amino-4-({1-[(carboxymethyl)-C-hydroxycarbonimidoyl]-2-({2-[3,5-dihydroxy-4-(3-methylbut-2-en-1-yl)phenyl]-1-(2,4-dihydroxyphenyl)-2-hydroxyethyl}sulfanyl)ethyl}-C-hydroxycarbonimidoyl)butanoic acid
5-[3-(2,4-dihydroxyphenyl)oxiran-2-yl]-2-(3-methylbut-2-en-1-yl)benzene-1,3-diol = 2-amino-4-({1-[(carboxymethyl)-C-hydroxycarbonimidoyl]-2-({1-[3,5-dihydroxy-4-(3-methylbut-2-en-1-yl)phenyl]-2-(2,4-dihydroxyphenyl)-2-hydroxyethyl}sulfanyl)ethyl}-C-hydroxycarbonimidoyl)butanoic acid
5-[(E)-2-(2,4-dihydroxyphenyl)ethenyl]-2-[(3,3-dimethyloxiran-2-yl)methyl]benzene-1,3-diol = 2-amino-4-({1-[(carboxymethyl)-C-hydroxycarbonimidoyl]-2-[(1-{4-[(E)-2-(2,4-dihydroxyphenyl)ethenyl]-2,6-dihydroxyphenyl}-3-hydroxy-3-methylbutan-2-yl)sulfanyl]ethyl}-C-hydroxycarbonimidoyl)butanoic acid
5-[(E)-2-(2,4-dihydroxyphenyl)ethenyl]-2-[(3,3-dimethyloxiran-2-yl)methyl]benzene-1,3-diol = 2-amino-4-({1-[(carboxymethyl)-C-hydroxycarbonimidoyl]-2-[(4-{4-[(E)-2-(2,4-dihydroxyphenyl)ethenyl]-2,6-dihydroxyphenyl}-3-hydroxy-2-methylbutan-2-yl)sulfanyl]ethyl}-C-hydroxycarbonimidoyl)butanoic acid
5-{6-hydroxy-4-[(E)-2-{3-[6-hydroxy-3-(3-hydroxyphenyl)-2-(4-hydroxyphenyl)-2,3-dihydro-1-benzofuran-4-yl]-2-(4-hydroxyphenyl)-1-benzofuran-5-yl}ethenyl]-2-(4-hydroxyphenyl)-2,3-dihydro-1-benzofuran-3-yl}benzene-1,3-diol = [3-(4-{5-[(E)-2-[3-(3,5-dihydroxyphenyl)-6-hydroxy-2-(4-hydroxyphenyl)-2,3-dihydro-1-benzofuran-4-yl]ethenyl]-2-(4-hydroxyphenyl)-1-benzofuran-3-yl}-6-hydroxy-2-(4-hydroxyphenyl)-2,3-dihydro-1-benzofuran-3-yl)phenyl]oxidanesulfonic acid
5-(6-hydroxy-4-{5-[(E)-2-[6-hydroxy-3-(3-hydroxyphenyl)-2-(4-hydroxyphenyl)-2,3-dihydro-1-benzofuran-4-yl]ethenyl]-2-(4-hydroxyphenyl)-1-benzofuran-3-yl}-2-(4-hydroxyphenyl)-2,3-dihydro-1-benzofuran-3-yl)benzene-1,3-diol = (3-{4-[(E)-2-{3-[3-(3,5-dihydroxyphenyl)-6-hydroxy-2-(4-hydroxyphenyl)-2,3-dihydro-1-benzofuran-4-yl]-2-(4-hydroxyphenyl)-1-benzofuran-5-yl}ethenyl]-6-hydroxy-2-(4-hydroxyphenyl)-2,3-dihydro-1-benzofuran-3-yl}phenyl)oxidanesulfonic acid
5-{4-[(E)-2-{3-[3-(3,5-dihydroxyphenyl)-6-hydroxy-2-(4-hydroxyphenyl)-2,3-dihydro-1-benzofuran-4-yl]-2-phenyl-1-benzofuran-5-yl}ethenyl]-6-hydroxy-2-(4-hydroxyphenyl)-2,3-dihydro-1-benzofuran-3-yl}benzene-1,3-diol = 6-{4-[3-(3,5-dihydroxyphenyl)-4-{5-[(E)-2-[3-(3,5-dihydroxyphenyl)-6-hydroxy-2-(4-hydroxyphenyl)-2,3-dihydro-1-benzofuran-4-yl]ethenyl]-2-phenyl-1-benzofuran-3-yl}-6-hydroxy-2,3-dihydro-1-benzofuran-2-yl]phenoxy}-3,4,5-trihydroxyoxane-2-carboxylic acid
5-{4-[(E)-2-{3-[3-(3,5-dihydroxyphenyl)-6-hydroxy-2-(4-hydroxyphenyl)-2,3-dihydro-1-benzofuran-4-yl]-2-phenyl-1-benzofuran-5-yl}ethenyl]-6-hydroxy-2-(4-hydroxyphenyl)-2,3-dihydro-1-benzofuran-3-yl}benzene-1,3-diol = 6-{[3-(3,5-dihydroxyphenyl)-4-(5-{2-[3-(3,5-dihydroxyphenyl)-6-hydroxy-2-(4-hydroxyphenyl)-2,3-dihydro-1-benzofuran-4-yl]ethenyl}-2-phenyl-1-benzofuran-3-yl)-2-(4-hydroxyphenyl)-2,3-dihydro-1-benzofuran-6-yl]oxy}-3,4,5-trihydroxyoxane-2-carboxylic acid
5-{4-[(E)-2-{3-[3-(3,5-dihydroxyphenyl)-6-hydroxy-2-(4-hydroxyphenyl)-2,3-dihydro-1-benzofuran-4-yl]-2-phenyl-1-benzofuran-5-yl}ethenyl]-6-hydroxy-2-(4-hydroxyphenyl)-2,3-dihydro-1-benzofuran-3-yl}benzene-1,3-diol = 6-{4-[3-(3,5-dihydroxyphenyl)-4-[(E)-2-{3-[3-(3,5-dihydroxyphenyl)-6-hydroxy-2-(4-hydroxyphenyl)-2,3-dihydro-1-benzofuran-4-yl]-2-phenyl-1-benzofuran-5-yl}ethenyl]-6-hydroxy-2,3-dihydro-1-benzofuran-2-yl]phenoxy}-3,4,5-trihydroxyoxane-2-carboxylic acid
5-{4-[(E)-2-{3-[3-(3,5-dihydroxyphenyl)-6-hydroxy-2-(4-hydroxyphenyl)-2,3-dihydro-1-benzofuran-4-yl]-2-phenyl-1-benzofuran-5-yl}ethenyl]-6-hydroxy-2-(4-hydroxyphenyl)-2,3-dihydro-1-benzofuran-3-yl}benzene-1,3-diol = {4-[3-(3,5-dihydroxyphenyl)-4-{5-[(E)-2-[3-(3,5-dihydroxyphenyl)-6-hydroxy-2-(4-hydroxyphenyl)-2,3-dihydro-1-benzofuran-4-yl]ethenyl]-2-phenyl-1-benzofuran-3-yl}-6-hydroxy-2,3-dihydro-1-benzofuran-2-yl]phenyl}oxidanesulfonic acid
5-{4-[(E)-2-{3-[3-(3,5-dihydroxyphenyl)-6-hydroxy-2-(4-hydroxyphenyl)-2,3-dihydro-1-benzofuran-4-yl]-2-phenyl-1-benzofuran-5-yl}ethenyl]-6-hydroxy-2-(4-hydroxyphenyl)-2,3-dihydro-1-benzofuran-3-yl}benzene-1,3-diol = {4-[3-(3,5-dihydroxyphenyl)-4-[(E)-2-{3-[3-(3,5-dihydroxyphenyl)-6-hydroxy-2-(4-hydroxyphenyl)-2,3-dihydro-1-benzofuran-4-yl]-2-phenyl-1-benzofuran-5-yl}ethenyl]-6-hydroxy-2,3-dihydro-1-benzofuran-2-yl]phenyl}oxidanesulfonic acid
5-{4-[(E)-2-{3-[3-(3,5-dihydroxyphenyl)-6-hydroxy-2-phenyl-2,3-dihydro-1-benzofuran-4-yl]-2-(4-hydroxyphenyl)-1-benzofuran-5-yl}ethenyl]-6-hydroxy-2-(4-hydroxyphenyl)-2,3-dihydro-1-benzofuran-3-yl}benzene-1,3-diol = 6-(4-{5-[(E)-2-[3-(3,5-dihydroxyphenyl)-6-hydroxy-2-(4-hydroxyphenyl)-2,3-dihydro-1-benzofuran-4-yl]ethenyl]-3-[3-(3,5-dihydroxyphenyl)-6-hydroxy-2-phenyl-2,3-dihydro-1-benzofuran-4-yl]-1-benzofuran-2-yl}phenoxy)-3,4,5-trihydroxyoxane-2-carboxylic acid
5-{4-[(E)-2-{3-[3-(3,5-dihydroxyphenyl)-6-hydroxy-2-phenyl-2,3-dihydro-1-benzofuran-4-yl]-2-(4-hydroxyphenyl)-1-benzofuran-5-yl}ethenyl]-6-hydroxy-2-(4-hydroxyphenyl)-2,3-dihydro-1-benzofuran-3-yl}benzene-1,3-diol = 6-{4-[3-(3,5-dihydroxyphenyl)-4-[(E)-2-{3-[3-(3,5-dihydroxyphenyl)-6-hydroxy-2-phenyl-2,3-dihydro-1-benzofuran-4-yl]-2-(4-hydroxyphenyl)-1-benzofuran-5-yl}ethenyl]-6-hydroxy-2,3-dihydro-1-benzofuran-2-yl]phenoxy}-3,4,5-trihydroxyoxane-2-carboxylic acid
5-{4-[(E)-2-{3-[3-(3,5-dihydroxyphenyl)-6-hydroxy-2-phenyl-2,3-dihydro-1-benzofuran-4-yl]-2-(4-hydroxyphenyl)-1-benzofuran-5-yl}ethenyl]-6-hydroxy-2-(4-hydroxyphenyl)-2,3-dihydro-1-benzofuran-3-yl}benzene-1,3-diol = (4-{5-[(E)-2-[3-(3,5-dihydroxyphenyl)-6-hydroxy-2-(4-hydroxyphenyl)-2,3-dihydro-1-benzofuran-4-yl]ethenyl]-3-[3-(3,5-dihydroxyphenyl)-6-hydroxy-2-phenyl-2,3-dihydro-1-benzofuran-4-yl]-1-benzofuran-2-yl}phenyl)oxidanesulfonic acid
5-{4-[(E)-2-{3-[3-(3,5-dihydroxyphenyl)-6-hydroxy-2-phenyl-2,3-dihydro-1-benzofuran-4-yl]-2-(4-hydroxyphenyl)-1-benzofuran-5-yl}ethenyl]-6-hydroxy-2-(4-hydroxyphenyl)-2,3-dihydro-1-benzofuran-3-yl}benzene-1,3-diol = {4-[3-(3,5-dihydroxyphenyl)-4-[(E)-2-{3-[3-(3,5-dihydroxyphenyl)-6-hydroxy-2-phenyl-2,3-dihydro-1-benzofuran-4-yl]-2-(4-hydroxyphenyl)-1-benzofuran-5-yl}ethenyl]-6-hydroxy-2,3-dihydro-1-benzofuran-2-yl]phenyl}oxidanesulfonic acid
5-{4-[(E)-2-{3-[3-(3,5-dihydroxyphenyl)-6-hydroxy-2-(4-hydroxyphenyl)-2,3-dihydro-1-benzofuran-4-yl]-2-(4-hydroxyphenyl)-1-benzofuran-5-yl}ethenyl]-6-hydroxy-2-phenyl-2,3-dihydro-1-benzofuran-3-yl}benzene-1,3-diol = 6-(4-{3-[3-(3,5-dihydroxyphenyl)-6-hydroxy-2-(4-hydroxyphenyl)-2,3-dihydro-1-benzofuran-4-yl]-5-[(E)-2-[3-(3,5-dihydroxyphenyl)-6-hydroxy-2-phenyl-2,3-dihydro-1-benzofuran-4-yl]ethenyl]-1-benzofuran-2-yl}phenoxy)-3,4,5-trihydroxyoxane-2-carboxylic acid
5-{4-[(E)-2-{3-[3-(3,5-dihydroxyphenyl)-6-hydroxy-2-(4-hydroxyphenyl)-2,3-dihydro-1-benzofuran-4-yl]-2-(4-hydroxyphenyl)-1-benzofuran-5-yl}ethenyl]-6-hydroxy-2-phenyl-2,3-dihydro-1-benzofuran-3-yl}benzene-1,3-diol = 6-{4-[3-(3,5-dihydroxyphenyl)-4-{5-[(E)-2-[3-(3,5-dihydroxyphenyl)-6-hydroxy-2-phenyl-2,3-dihydro-1-benzofuran-4-yl]ethenyl]-2-(4-hydroxyphenyl)-1-benzofuran-3-yl}-6-hydroxy-2,3-dihydro-1-benzofuran-2-yl]phenoxy}-3,4,5-trihydroxyoxane-2-carboxylic acid
5-{4-[(E)-2-{3-[3-(3,5-dihydroxyphenyl)-6-hydroxy-2-(4-hydroxyphenyl)-2,3-dihydro-1-benzofuran-4-yl]-2-(4-hydroxyphenyl)-1-benzofuran-5-yl}ethenyl]-6-hydroxy-2-phenyl-2,3-dihydro-1-benzofuran-3-yl}benzene-1,3-diol = (4-{3-[3-(3,5-dihydroxyphenyl)-6-hydroxy-2-(4-hydroxyphenyl)-2,3-dihydro-1-benzofuran-4-yl]-5-[(E)-2-[3-(3,5-dihydroxyphenyl)-6-hydroxy-2-phenyl-2,3-dihydro-1-benzofuran-4-yl]ethenyl]-1-benzofuran-2-yl}phenyl)oxidanesulfonic acid
5-{4-[(E)-2-{3-[3-(3,5-dihydroxyphenyl)-6-hydroxy-2-(4-hydroxyphenyl)-2,3-dihydro-1-benzofuran-4-yl]-2-(4-hydroxyphenyl)-1-benzofuran-5-yl}ethenyl]-6-hydroxy-2-phenyl-2,3-dihydro-1-benzofuran-3-yl}benzene-1,3-diol = {4-[3-(3,5-dihydroxyphenyl)-4-{5-[(E)-2-[3-(3,5-dihydroxyphenyl)-6-hydroxy-2-phenyl-2,3-dihydro-1-benzofuran-4-yl]ethenyl]-2-(4-hydroxyphenyl)-1-benzofuran-3-yl}-6-hydroxy-2,3-dihydro-1-benzofuran-2-yl]phenyl}oxidanesulfonic acid
4-{5-[(E)-2-[6-hydroxy-3-(3-hydroxyphenyl)-2-(4-hydroxyphenyl)-2,3-dihydro-1-benzofuran-4-yl]ethenyl]-2-(4-hydroxyphenyl)-1-benzofuran-3-yl}-3-(3-hydroxyphenyl)-2-(4-hydroxyphenyl)-2,3-dihydro-1-benzofuran-6-ol = 3,4,5-trihydroxy-6-(4-{3-[6-hydroxy-3-(3-hydroxyphenyl)-2-(4-hydroxyphenyl)-2,3-dihydro-1-benzofuran-4-yl]-5-[(E)-2-[6-hydroxy-3-(3-hydroxyphenyl)-2-(4-hydroxyphenyl)-2,3-dihydro-1-benzofuran-4-yl]ethenyl]-1-benzofuran-2-yl}phenoxy)oxane-2-carboxylic acid
4-{5-[(E)-2-[6-hydroxy-3-(3-hydroxyphenyl)-2-(4-hydroxyphenyl)-2,3-dihydro-1-benzofuran-4-yl]ethenyl]-2-(4-hydroxyphenyl)-1-benzofuran-3-yl}-3-(3-hydroxyphenyl)-2-(4-hydroxyphenyl)-2,3-dihydro-1-benzofuran-6-ol = 3,4,5-trihydroxy-6-[3-(6-hydroxy-4-{5-[(E)-2-[6-hydroxy-3-(3-hydroxyphenyl)-2-(4-hydroxyphenyl)-2,3-dihydro-1-benzofuran-4-yl]ethenyl]-2-(4-hydroxyphenyl)-1-benzofuran-3-yl}-2-(4-hydroxyphenyl)-2,3-dihydro-1-benzofuran-3-yl)phenoxy]oxane-2-carboxylic acid
4-{5-[(E)-2-[6-hydroxy-3-(3-hydroxyphenyl)-2-(4-hydroxyphenyl)-2,3-dihydro-1-benzofuran-4-yl]ethenyl]-2-(4-hydroxyphenyl)-1-benzofuran-3-yl}-3-(3-hydroxyphenyl)-2-(4-hydroxyphenyl)-2,3-dihydro-1-benzofuran-6-ol = 3,4,5-trihydroxy-6-[4-(6-hydroxy-4-{5-[(E)-2-[6-hydroxy-3-(3-hydroxyphenyl)-2-(4-hydroxyphenyl)-2,3-dihydro-1-benzofuran-4-yl]ethenyl]-2-(4-hydroxyphenyl)-1-benzofuran-3-yl}-3-(3-hydroxyphenyl)-2,3-dihydro-1-benzofuran-2-yl)phenoxy]oxane-2-carboxylic acid
4-{5-[(E)-2-[6-hydroxy-3-(3-hydroxyphenyl)-2-(4-hydroxyphenyl)-2,3-dihydro-1-benzofuran-4-yl]ethenyl]-2-(4-hydroxyphenyl)-1-benzofuran-3-yl}-3-(3-hydroxyphenyl)-2-(4-hydroxyphenyl)-2,3-dihydro-1-benzofuran-6-ol = 3,4,5-trihydroxy-6-(3-{6-hydroxy-4-[(E)-2-{3-[6-hydroxy-3-(3-hydroxyphenyl)-2-(4-hydroxyphenyl)-2,3-dihydro-1-benzofuran-4-yl]-2-(4-hydroxyphenyl)-1-benzofuran-5-yl}ethenyl]-2-(4-hydroxyphenyl)-2,3-dihydro-1-benzofuran-3-yl}phenoxy)oxane-2-carboxylic acid
4-{5-[(E)-2-[6-hydroxy-3-(3-hydroxyphenyl)-2-(4-hydroxyphenyl)-2,3-dihydro-1-benzofuran-4-yl]ethenyl]-2-(4-hydroxyphenyl)-1-benzofuran-3-yl}-3-(3-hydroxyphenyl)-2-(4-hydroxyphenyl)-2,3-dihydro-1-benzofuran-6-ol = 3,4,5-trihydroxy-6-(4-{6-hydroxy-4-[(E)-2-{3-[6-hydroxy-3-(3-hydroxyphenyl)-2-(4-hydroxyphenyl)-2,3-dihydro-1-benzofuran-4-yl]-2-(4-hydroxyphenyl)-1-benzofuran-5-yl}ethenyl]-3-(3-hydroxyphenyl)-2,3-dihydro-1-benzofuran-2-yl}phenoxy)oxane-2-carboxylic acid
4-{5-[(E)-2-[6-hydroxy-3-(3-hydroxyphenyl)-2-(4-hydroxyphenyl)-2,3-dihydro-1-benzofuran-4-yl]ethenyl]-2-(4-hydroxyphenyl)-1-benzofuran-3-yl}-3-(3-hydroxyphenyl)-2-(4-hydroxyphenyl)-2,3-dihydro-1-benzofuran-6-ol = [3-(6-hydroxy-4-{5-[(E)-2-[6-hydroxy-3-(3-hydroxyphenyl)-2-(4-hydroxyphenyl)-2,3-dihydro-1-benzofuran-4-yl]ethenyl]-2-(4-hydroxyphenyl)-1-benzofuran-3-yl}-2-(4-hydroxyphenyl)-2,3-dihydro-1-benzofuran-3-yl)phenyl]oxidanesulfonic acid
4-{5-[(E)-2-[6-hydroxy-3-(3-hydroxyphenyl)-2-(4-hydroxyphenyl)-2,3-dihydro-1-benzofuran-4-yl]ethenyl]-2-(4-hydroxyphenyl)-1-benzofuran-3-yl}-3-(3-hydroxyphenyl)-2-(4-hydroxyphenyl)-2,3-dihydro-1-benzofuran-6-ol = (3-{6-hydroxy-4-[(E)-2-{3-[6-hydroxy-3-(3-hydroxyphenyl)-2-(4-hydroxyphenyl)-2,3-dihydro-1-benzofuran-4-yl]-2-(4-hydroxyphenyl)-1-benzofuran-5-yl}ethenyl]-2-(4-hydroxyphenyl)-2,3-dihydro-1-benzofuran-3-yl}phenyl)oxidanesulfonic acid
5-{6-hydroxy-4-[(E)-2-{3-[6-hydroxy-3-(3-hydroxyphenyl)-2-(4-hydroxyphenyl)-2,3-dihydro-1-benzofuran-4-yl]-2-phenyl-1-benzofuran-5-yl}ethenyl]-2-(4-hydroxyphenyl)-2,3-dihydro-1-benzofuran-3-yl}benzene-1,3-diol = 6-{[3-(3,5-dihydroxyphenyl)-4-[(E)-2-{3-[6-hydroxy-3-(3-hydroxyphenyl)-2-(4-hydroxyphenyl)-2,3-dihydro-1-benzofuran-4-yl]-2-phenyl-1-benzofuran-5-yl}ethenyl]-2-(4-hydroxyphenyl)-2,3-dihydro-1-benzofuran-6-yl]oxy}-3,4,5-trihydroxyoxane-2-carboxylic acid
5-{6-hydroxy-4-[(E)-2-{3-[6-hydroxy-3-(3-hydroxyphenyl)-2-(4-hydroxyphenyl)-2,3-dihydro-1-benzofuran-4-yl]-2-phenyl-1-benzofuran-5-yl}ethenyl]-2-(4-hydroxyphenyl)-2,3-dihydro-1-benzofuran-3-yl}benzene-1,3-diol = 6-[3-(4-{5-[(E)-2-[3-(3,5-dihydroxyphenyl)-6-hydroxy-2-(4-hydroxyphenyl)-2,3-dihydro-1-benzofuran-4-yl]ethenyl]-2-phenyl-1-benzofuran-3-yl}-6-hydroxy-2-(4-hydroxyphenyl)-2,3-dihydro-1-benzofuran-3-yl)phenoxy]-3,4,5-trihydroxyoxane-2-carboxylic acid
5-{6-hydroxy-4-[(E)-2-{3-[6-hydroxy-3-(3-hydroxyphenyl)-2-(4-hydroxyphenyl)-2,3-dihydro-1-benzofuran-4-yl]-2-phenyl-1-benzofuran-5-yl}ethenyl]-2-(4-hydroxyphenyl)-2,3-dihydro-1-benzofuran-3-yl}benzene-1,3-diol = 6-[4-(4-{5-[(E)-2-[3-(3,5-dihydroxyphenyl)-6-hydroxy-2-(4-hydroxyphenyl)-2,3-dihydro-1-benzofuran-4-yl]ethenyl]-2-phenyl-1-benzofuran-3-yl}-6-hydroxy-3-(3-hydroxyphenyl)-2,3-dihydro-1-benzofuran-2-yl)phenoxy]-3,4,5-trihydroxyoxane-2-carboxylic acid
5-{6-hydroxy-4-[(E)-2-{3-[6-hydroxy-3-(3-hydroxyphenyl)-2-(4-hydroxyphenyl)-2,3-dihydro-1-benzofuran-4-yl]-2-phenyl-1-benzofuran-5-yl}ethenyl]-2-(4-hydroxyphenyl)-2,3-dihydro-1-benzofuran-3-yl}benzene-1,3-diol = 6-{[4-(5-{2-[3-(3,5-dihydroxyphenyl)-6-hydroxy-2-(4-hydroxyphenyl)-2,3-dihydro-1-benzofuran-4-yl]ethenyl}-2-phenyl-1-benzofuran-3-yl)-3-(3-hydroxyphenyl)-2-(4-hydroxyphenyl)-2,3-dihydro-1-benzofuran-6-yl]oxy}-3,4,5-trihydroxyoxane-2-carboxylic acid
5-{6-hydroxy-4-[(E)-2-{3-[6-hydroxy-3-(3-hydroxyphenyl)-2-(4-hydroxyphenyl)-2,3-dihydro-1-benzofuran-4-yl]-2-phenyl-1-benzofuran-5-yl}ethenyl]-2-(4-hydroxyphenyl)-2,3-dihydro-1-benzofuran-3-yl}benzene-1,3-diol = 3,4,5-trihydroxy-6-(3-hydroxy-5-{6-hydroxy-4-[(E)-2-{3-[6-hydroxy-3-(3-hydroxyphenyl)-2-(4-hydroxyphenyl)-2,3-dihydro-1-benzofuran-4-yl]-2-phenyl-1-benzofuran-5-yl}ethenyl]-2-(4-hydroxyphenyl)-2,3-dihydro-1-benzofuran-3-yl}phenoxy)oxane-2-carboxylic acid